Text mining of the figure suggests these Homo sapiens genes: PIK3R1, PIK3CA, CCNE1, PIK3IP1, E2F1, CCNA2, PTEN, EZH2, MASTL, TPX2, AURKA, ESPL1, CIP2A, PLK1, GSK3B, FOXM1, BRCA2, SKP2, BRIP1, EXO1, RAD51, BRCA1, TP53, MRE11, RAD50

Caption: A, Integrated schematic of the TP53-p21-CDE/CHR and PIK3CA-AKT-FBW7 pathways in EC. B, Comparative analysis of the mRNA expression of oncogenes regulated directly or indirectly by the TP53-p21-CDE/CHR pathway in TP53 mutant (mu) (n = 62) vs wild type (wt) EC (n = 149) (excluding POLE mutants). C, Correlation coefficient analysis delineating relationships between differentially expressed oncogenes in TP53-mu (n = 62) and wt EC (n = 149) (excluding POLE mutants) as a function of mRNA expression of E2F1 and CCNA2 oncogenes. CDE indicates cell-cycle–dependent element; CHR, cell-cycle genes homology region; EC, endometrial cancer; wt, wild type.
Paper: Association of a novel endometrial cancer biomarker panel with prognostic risk, platinum insensitivity, and targetable therapeutic options. Jesus Gonzalez Bosquet, et al. PLoS One. 2021;16(1):e0245664. PMC7840025, F1
Pathway figure: Association of a novel endometrial cancer biomarker panel with prognostic risk, platinum insensitivity, and targetable therapeutic options
